PIGV
Organism: Homo sapiens
Identifier: Q9NUD9
Protein name: GPI alpha-1,6-mannosyltransferase 2

Regulation collected from pathway and interaction resources:
- AR (Androgen receptor) regulates transcription of PIGV [HTRIdb; PMID 20610535]
- FOXP3 (Forkhead box protein P3) regulates transcription of PIGV [HTRIdb; PMID 20554955]

Intercellular roles and location: intracellular, transmembrane